MIBiG BGC0002138: fuelimycin A, fuelimicin B, fuelimicin C

Organism: Streptomyces albireticuli NRRL B-1670 (NCBI taxon 1940)
Biosynthetic class: PKS, Iterative type I
Locus: NSJV01000558.1, positions 89362-99055. Evidence linking the locus to the compound: Heterologous expression
Annotation: completeness unknown, quality questionable.

Compounds
- fuelimycin A: C29H38O2, 418.2872 Da; SMILES O=C(O)/C=C/C=C/C=C\\C1CC1C1CC1C1CC1C1CC1C1CC1C1CC1C1CC1C; structure evidence: NMR; Mass spectrometry
- fuelimicin B: C27H36O2, 392.2715 Da; SMILES O=C(O)/C=C/C=C/C1CC1C1CC1C1CC1C1CC1C1CC1C1CC1C1CC1C; structure evidence: NMR; Mass spectrometry
- fuelimicin C: C26H34O2, 378.2559 Da; SMILES O=C(O)/C=C/C=C/C=C\\C1CC1C1CC1C1CC1C1CC1C1CC1C1CC1C; structure evidence: NMR; Mass spectrometry

Assembly line
Module 1 on Pop1 (PKS modular): ketosynthase - acyltransferase - dehydratase - ACP. iterative

Genes, in cluster order
- Pop1 (CK936_29005, PAU45552.1): Iterative polyketide synthase. predicted role: biosynthetic; domain order PKS_KS(Hybrid-KS) - PKS_AT - PKS_DH - PKS_PP
- Pop2 (CK936_29010, PAU45553.1): PKS associated cyclopropanase. predicted role: biosynthetic, additional; domains PF04055
- Pop3 (CK936_29015, PAU45554.1): beta-ketoacyl-ACP reductase. predicted role: biosynthetic, additional; domain order PKS_KR
- Pop4 (CK936_29020, PAU45555.1): Acyl-ACP thioesterase, hot dog family
- Pop5 (CK936_29025, PAU45556.1): Transporter. predicted role: biosynthetic, additional